Text mining of the figure suggests these Homo sapiens genes: AJUBA, FAT1, LATS1, LATS2, NF2, FRMD6, WWC1, MST1
Text mining of the figure suggests these Mus musculus genes: Ajuba, Fat1, Lats1, Lats2, Nf2, Frmd6, Wwc1, Mst1

Caption: YAP and TAZ are regulated by Hippo kinases and their adapters. FAT1 supports the assembly and activation of Hippo signaling components. LATS-mediated phosphorylation promotes cytoplasmic retention of YAP and TAZ.
Paper: The potential role of YAP in head and neck squamous cell carcinoma. Eunbie Shin, et al. Exp Mol Med. 2020 Aug;52(8):1264-1274. PMC8080831, F3
Pathway figure: Core components of the Hippo-YAP pathway
